EC 2.8.2.1: aryl sulfotransferase

Reaction catalysed:
- a phenol + 3'-phosphoadenylyl sulfate = an aryl sulfate + adenosine 3',5'-bisphosphate + H(+)
Other names: phenol sulfotransferase; sulfokinase
Comments:
- A number of aromatic compounds can act as acceptors.
- Organic hydroxylamines are not substrates (cf. EC 2.8.2.9).
Class: Transferases (EC 2.-.-.-) > Transferring sulfur-containing groups (EC 2.8.-.-) > Sulfotransferases (EC 2.8.2.-)
Rhea reactions: a phenol + 3'-phosphoadenylyl sulfate = an aryl sulfate + adenosine 3',5'-bisphosphate + H(+) (RHEA:12164)

Swiss-Prot proteins (25 in 10 organisms):
- Bos taurus (Bovine): SULT1A1 (P50227), SULT1B1 (Q3T0Y3)
- Caenorhabditis elegans: ssu-1 (Q9U2Z2)
- Canis lupus familiaris (Dog) (Canis familiaris): SULT1A1 (Q29476), SULT1B1 (Q95JD5)
- Gallus gallus (Chicken): SULT1B1 (Q8JG30)
- Homo sapiens (Human): SULT1A1 (P50225), SULT1A2 (P50226), SULT1A3 (P0DMM9), SULT1A4 (P0DMN0), SULT1B1 (O43704), SULT1C2 (O00338), SULT1C3 (Q6IMI6), SULT1C4 (O75897)
- Ictalurus punctatus (Channel catfish) (Silurus punctatus): P82609
- Macaca fascicularis (Crab-eating macaque) (Cynomolgus monkey): SULT1A1 (P52846), SULT1C4 (A0A2K5X3B6)
- Mus musculus (Mouse): Sult1a1 (P52840), Sult1b1 (Q9QWG7), Sult1c2 (Q9D939)
- Oryctolagus cuniculus (Rabbit): SULT1C2 (O46503)
- Rattus norvegicus (Rat): Sult1c2a (Q9WUW9), Sult1a1 (P17988), Sult1b1 (P52847), Sult1c2 (Q9WUW8)
